ZFYVE27: innate immunity interactions
Curated in InnateDB. Organism: Homo sapiens.

- APP interacts with ZFYVE27 (physical association). protein array, PMID 21832049
- FKBP8 interacts with ZFYVE27 (physical association). two hybrid, PMID 18459960; anti tag coimmunoprecipitation, kidney cell line, PMID 18459960